Possible Homo sapiens genes, matched automatically to the figure's text: GCK, PKLR, TKFC, KHK, ALDOB, FASN

Caption: Schematic demonstration for ChREBP-regulated fructose metabolism pathway and its effects on glucose metabolism. Fructose enters cells via GLUT2 or GLUT5, and undergoes fructolysis without negative-feedback, which leads to the activation of ChREBP and its target genes encoding the key enzymes involved in fructolysis, gluconeogenesis, glycolysis, and lipogenesis (as labeled in red). As a result, large amount of fructose uptake and fructolysis promotes uric acid production. AMP: Adenosine monophosphate; ATP: Adenosine triphosphate; ChREBP: Carbohydrate-responsive element-binding protein; Elovl6: Very-long-chain fatty acid elongase 6; F-1,6-P2: Fructose-1,6-bisphosphate; F-1-P: Fructose-1-phosphate; F-6-P: Fructose-6-phosphate; FBP1: Fructose-1,6-bisphosphatase 1; G-1-P: Glucose 1-phosphate; G-6-P: Glucose-6-phosphate; GA: Glyceraldehyde; GCK: Glucokinase; GLUT: Glucose transporter; KHK: Ketohexokinase; PFK: Phosphofructokinase; SCD1: Stearoyl coenzyme A desaturase 1; TKFC: Triokinase; VLDL: Very-low-density lipoprotein.
Paper: Fructose and metabolic diseases: too much to be good. Ya-Nan Shi, et al. Chin Med J (Engl). 2021 Jun 5;134(11):1276-1285. PMC8183764, F1
Pathway figure: Fructose and metabolic diseases: too much to be good
